MNXR136569: purine-nucleoside phosphorylase

Reaction: alpha-D-ribose 1-phosphate + hypoxanthine = 2'-deoxyinosine + phosphate
Not balanced or not checked.
Compounds:
- alpha-D-ribose 1-phosphate (MNXM1103205; chebi:57720), C5H9O8P, charge -2, SMILES O=P([O-])([O-])O[C@H]1O[C@H](CO)[C@@H](O)[C@H]1O
- hypoxanthine (MNXM732487; chebi:17368), C5H4N4O, charge 0, SMILES O=C1NC=NC2=C1NC=N2
- 2'-deoxyinosine (MNXM935; chebi:28997), C10H12N4O4, charge 0, SMILES O=C1NC=NC2=C1N=CN2[C@H]1C[C@H](O)[C@@H](CO)O1
- phosphate (MNXM9; chebi:43474), HO4P, charge -2, SMILES [H]OP(=O)([O-])[O-]

The same reaction in each source database:
- ModelSEED rxn11225 (purine-nucleoside phosphorylase; rll_117): Phosphate + Deoxyinosine = HYXN + Ribose 1-phosphate
